Msn (MGI:MGI:97167)
Organism: Mus musculus
Type: Gene Ontology causal activity model

Annotated activities:
- Msn has double-stranded RNA binding [sequence orthology: PMID 21266579]
- Msn acts causally upstream of or within positive regulation of podosome assembly [direct assay: PMID 24127566]
- Msn has protein binding; input Spag6l [physical interaction: PMID 31146259]
Other statements:
- Msn (located in apical part of cell (part of glomerular tuft)) [direct assay: PMID 9890997]
- Msn (located in apical part of cell (part of renal proximal tubule)) [direct assay: PMID 9890997]
- Msn (located in apical plasma membrane (part of tracheal epithelial cell)) [direct assay: PMID 14625387]
- Msn (located in basolateral plasma membrane) [direct assay: PMID 14625387]
- Msn (located in uropod (part of T cell)) [direct assay: PMID 11728336]